MK615 extract
Mus musculus, Comparative Toxicogenomics Database, MeSH C517469

Interactions in context:
- MK615 extract inhibits the reaction [Lipopolysaccharides results in increased secretion of IL6 protein] (PMID 1970628)
- MK615 extract inhibits the reaction [Lipopolysaccharides results in increased phosphorylation of MAPK1 protein] (PMID 1970628)
- MK615 extract inhibits the reaction [Lipopolysaccharides results in increased phosphorylation of MAPK3 protein] (PMID 1970628)
- MK615 extract inhibits the reaction [Lipopolysaccharides results in increased degradation of NFKBIA protein] (PMID 1970628)
- MK615 extract inhibits the reaction [Lipopolysaccharides affects the localization of RELA protein] (PMID 1970628)
- MK615 extract inhibits the reaction [Lipopolysaccharides results in increased phosphorylation of RELA protein] (PMID 1970628)
- MK615 extract inhibits the reaction [Lipopolysaccharides results in increased secretion of TNF protein] (PMID 1970628)
